GLOD4 (glyoxalase domain containing 4)
Signalling relations curated in SPIKE. Organism: Homo sapiens.

- Interacts with: IKBKE (IP) [PMID 17353931]